Pathway figure: Activation of Estrogen Receptor G Protein–Coupled Receptor 30 Enhances Cholesterol Cholelithogenesis in Female Mice
Paper: Activation of Estrogen Receptor G Protein–Coupled Receptor 30 Enhances Cholesterol Cholelithogenesis in Female Mice. Helen H. Wang, et al. Hepatology. ;72(6):2077-2089. PMC8157628, F7

Caption: Working model for a possible G-1–GPR30–CYP7A1 pathway enhancing cholelithogenesis. We found that the GPR30-selective agonist G-1 activates hepatic Gpr30 expression, with the latter suppressing activity of Cyp7a1, the rate-limiting enzyme for the classical pathway of bile salt synthesis. As a result, these changes lead to increased biliary cholesterol concentration and hepatic bile salt hyposecretion, thereby reducing cholesterol solubility in bile and causing cholesterol-supersaturated bile that predisposes to solid cholesterol crystal precipitation and gallstone formation. Abbreviations: BS, bile salts; Ch, cholesterol; PL, phospholipids.
